MNXR162570: R Hydroxyacyl CoANADP oxidoreductase

Reaction: 3 oxo 5Z tetradecenyl CoA + NADPH = 3 hydroxy 5Z tetradecenyl CoA + NADP(+)
Not balanced or not checked.
Compounds:
- 3 oxo 5Z tetradecenyl CoA (MNXM1091869; biggM:3odd5coa)
- NADPH (MNXM738702; chebi:57783), C21H26N7O17P3, charge -4, SMILES NC(=O)C1=CN([C@@H]2O[C@H](COP(=O)([O-])OP(=O)([O-])OC[C@H]3O[C@@H](N4C=NC5=C4N=CN=C5N)[C@H](OP(=O)([O-])[O-])[C@@H]3O)[C@@H](O)[C@H]2O)C=CC1
- 3 hydroxy 5Z tetradecenyl CoA (MNXM1092469; biggM:R_3htd5coa)
- NADP(+) (MNXM5; chebi:58349), C21H25N7O17P3, charge -3, SMILES NC(=O)C1=CC=C[N+]([C@@H]2O[C@H](COP(=O)([O-])OP(=O)([O-])OC[C@H]3O[C@@H](N4C=NC5=C4N=CN=C5N)[C@H](OP(=O)([O-])[O-])[C@@H]3O)[C@@H](O)[C@H]2O)=C1

The same reaction in each source database:
- BiGG RHACOAR141d5 (R Hydroxyacyl CoANADP oxidoreductase): Nicotinamide adenine dinucleotide phosphate + 3 hydroxy  5Z  tetradecenyl CoA = H+ + Nicotinamide adenine dinucleotide phosphate - reduced + 3 oxo  5Z  tetradecenyl CoA
